Regulon: Zur regulon
Organism: Enterococcus faecalis V583
Source: RegPrecise 3
Regulator type: Transcription factor
Regulation mode: repressor
Size: 16 genes in 5 operons
Method: comparative genomics reconstruction; positions are relative to the first gene's start codon
Biological process: Zinc homeostasis
Effector: Zinc ion, (Zn2+)
Regulator family: FUR
Regulator locus tag: EF2417
Regulog: Zur - Enterococcaceae

Regulated operons:
- rpsN2-rpmG2-yciC-EF3205-zinT. Site: CAAATCGTAACCATTACGATTTA at -57 (score 7.1). Genes: rpsN2 (EF3202): SSU ribosomal protein S14p; rpmG2 (EF3203): LSU ribosomal protein L33p; yciC (EF3204): Putative metal chaperone, involved in Zn homeostasis, GTPase of COG0523 family; EF3205: conserved hypothetical protein; zinT (EF3206): zinc-binding lipoprotein ZinT.
- rpmF2-EF0545. Site: CAAAACGTAATCATTACGATTTG at -122 (score 7.3). Genes: rpmF2 (EF0544): LSU ribosomal protein L32p; EF0545: hypothetical protein.
- rpsN2-rpmF2-EF0587-rpmG2-yciC. Site: CAAAACGTAACGTTTACGATTTG at -60 (score 6.9). Genes: rpsN2 (EF0585): SSU ribosomal protein S14p; rpmF2 (EF0586): LSU ribosomal protein L32p; EF0587: hypothetical protein; rpmG2 (EF0588): LSU ribosomal protein L33p; yciC (EF0589): Putative metal chaperone, involved in Zn homeostasis, GTPase of COG0523 family.
- zur. Site: TATTTCGTAATGATTCTGATTTA at -46 (score 6). Genes: zur (EF2417): Zinc homeostasis transcriptional regulator Zur, Fur family.
- ZnuA-znuC-znuB. Site: CAAATCGTAAATATTACGGTTTA at -52 (score 6.8). Genes: ZnuA (EF0055): Zinc ABC transporter, periplasmic-binding protein ZnuA; znuC (EF0056): Zinc ABC transporter, ATP-binding protein ZnuC; znuB (EF0057): Zinc ABC transporter, inner membrane permease protein ZnuB.
